HOC1 (SGD:S000003836)
Organism: Saccharomyces cerevisiae S288C
Type: Gene Ontology causal activity model

Annotated activities:
- HOC1 acts in cell wall mannoprotein biosynthetic process [author statement supported by traceable reference: PMID 10037752]
- HOC1 acts in substituted mannan metabolic process [author statement supported by traceable reference: PMID 10037752]
Other statements:
- HOC1 (contributes to alpha-1,6-mannosyltransferase activity) [direct assay: PMID 10037752]
- HOC1 (part of mannan polymerase complex) [physical interaction: PMID 9430634]